Type: synthetic organic

Targets:
A1 receptor [Adora1] (antagonist; pKi 4.5; rat; PMID 8691424)
A2A receptor [ADORA2A] (antagonist; pKi 4.6; human; PMID 8691424)

Ligand: MRS1086